Organism: Pseudomonas fluorescens (strain SBW25)

Member: 3-demethoxyubiquinol 3-hydroxylase, gene coq7 (PFLU_5554), UniProt C3K303, EC 1.14.99.60
  a 5-methoxy-2-methyl-3-(all-trans-polyprenyl)benzene-1,4-diol + AH2 + O2 = a 3-demethylubiquinol + A + H2O [RHEA:50908]
  Cofactors: Fe cation
  Location: Cell membrane; Peripheral membrane protein
  Function: Catalyzes the hydroxylation of 2-nonaprenyl-3-methyl-6-methoxy-1,4-benzoquinol during ubiquinone biosynthesis.
  Evidence for the pathway: by sequence model
Member: 4-hydroxybenzoate octaprenyltransferase, gene ubiA (PFLU_6036), UniProt C3K4C4, EC 2.5.1.39
  all-trans-octaprenyl diphosphate + 4-hydroxybenzoate = 4-hydroxy-3-(all-trans-octaprenyl)benzoate + diphosphate [RHEA:27782]
  Cofactors: Mg(2+)
  Location: Cell inner membrane; Multi-pass membrane protein
  Function: Catalyzes the prenylation of para-hydroxybenzoate (PHB) with an all-trans polyprenyl group. Mediates the second step in the final reaction sequence of ubiquinone-8 (UQ-8) biosynthesis, which is the condensation of the polyisoprenoid side chain with PHB, generating the first membrane-bound Q intermediate 3-octaprenyl-4-hydroxybenzoate.
  Evidence for the pathway: by sequence model
Member: 3-octaprenyl-4-hydroxybenzoate carboxy-lyase, gene ubiD (PFLU_5898), UniProt C3K3Y8, EC 4.1.1.98
  a 4-hydroxy-3-(all-trans-polyprenyl)benzoate + H(+) = a 2-(all-trans-polyprenyl)phenol + CO2 [RHEA:41680]
  Cofactors: prenylated FMN, Mn(2+)
  Location: Cell membrane; Peripheral membrane protein
  Function: Catalyzes the decarboxylation of 3-octaprenyl-4-hydroxy benzoate to 2-octaprenylphenol, an intermediate step in ubiquinone biosynthesis.
  Evidence for the pathway: by sequence model
Member: Ubiquinone/menaquinone biosynthesis C-methyltransferase UbiE, gene ubiE (PFLU_0389), UniProt C3K8U4, EC 2.1.1.163, 2.1.1.201
  a 2-demethylmenaquinol + S-adenosyl-L-methionine = a menaquinol + S-adenosyl-L-homocysteine + H(+) [RHEA:42640]
  a 2-methoxy-6-(all-trans-polyprenyl)benzene-1,4-diol + S-adenosyl-L-methionine = a 5-methoxy-2-methyl-3-(all-trans-polyprenyl)benzene-1,4-diol + S-adenosyl-L-homocysteine + H(+) [RHEA:28286]
  Function: Methyltransferase required for the conversion of demethylmenaquinol (DMKH2) to menaquinol (MKH2) and the conversion of 2-polyprenyl-6-methoxy-1,4-benzoquinol (DDMQH2) to 2-polyprenyl-3-methyl-6-methoxy-1,4-benzoquinol (DMQH2).
  Evidence for the pathway: by sequence model
Member: Ubiquinone biosynthesis O-methyltransferase, gene ubiG (PFLU_1639), UniProt C3K6J1, EC 2.1.1.222, 2.1.1.64
  a 3-demethylubiquinol + S-adenosyl-L-methionine = a ubiquinol + S-adenosyl-L-homocysteine + H(+) [RHEA:44380]
  a 3-(all-trans-polyprenyl)benzene-1,2-diol + S-adenosyl-L-methionine = a 2-methoxy-6-(all-trans-polyprenyl)phenol + S-adenosyl-L-homocysteine + H(+) [RHEA:31411]
  Evidence for the pathway: by sequence model
Regulator: Probable protein kinase UbiB, gene ubiB (PFLU_0387), UniProt C3K8U2, EC 2.7.-.-
  Location: Cell inner membrane; Multi-pass membrane protein
  Function: Is probably a protein kinase regulator of UbiI activity which is involved in aerobic coenzyme Q (ubiquinone) biosynthesis.

Pathway: ubiquinone biosynthesis (cofactor biosynthesis) in Pseudomonas fluorescens (strain SBW25).
